Reaction: 2-methylpropanoyl-CoA (MNXM1104531) + 2 Malonyl-acyl-carrierprotein- (MNXM731940) + 3 H2O (WATER) = 8-Methyl-6-nonenoic acid (MNXM6140) + CoA (MNXM727276) + 4 O2 (MNXM735438) + 2 ACP (MNXM740696)
Not balanced or not checked.

The same reaction in each source database:
- ModelSEED: 3 H2O + H+ + Isobutyryl-CoA + 2 Malonyl-acyl-carrierprotein- = 4 O2 + CoA + 2 ACP + 8-Methyl-6-nonenoic acid

Names: RXN-8926.c

Source identifiers: ModelSEED rxn25238
MetaNetX MNXR177356
